PKM2 in carcinogenesis and oncotherapy
PKM2 in carcinogenesis and oncotherapy. Xia He, et al. Oncotarget. 2017 Dec 15;8(66):110656-110670. PMC5746412, Figure 5

(A) Shikonin inhibit TPA-induced neoplastic cell transformation and PKM2 to suppress aerobic glycolysis. (B) Selumetinib as an MEK's inhibitor decreases the expression of PKM2 and the production of lactic acid to suppress tumor cell proliferation. (C) TRIM35 interacts with the coiled-coil domain of PKM2 to alleviate the tumor cell proliferation. (D) FFJ-5 and FFJ-3 down-regulate PKM2 to inhibit cancer cell growth. (E) OA alternatively splices PKM transcriptional initial mRNA and AIC-47 disrupts Bcr-abl/mTOR/hnRNP signaling pathway to produce more PKM1 and abolish Warburg effect. (F) shRNA is used to knockdown PKM2 gene with PKM1 substitution for suppressing Warburg effect. (G) siRNAs is used to silence PKM2 gene for the inhibition of tumor cells.

Possible Homo sapiens genes, matched automatically to the figure's text: TRIM35, EGFR, MTOR
